Tetrahydrofolate interconversion in Pelagibacter ubique (strain HTCC1062)

Class: One-carbon metabolism

Member: Formate--tetrahydrofolate ligase, gene fhs (SAR11_1285), UniProt Q4FL49, EC 6.3.4.3
  (6S)-5,6,7,8-tetrahydrofolate + formate + ATP = (6R)-10-formyltetrahydrofolate + ADP + phosphate [RHEA:20221]
  Evidence for the pathway: by sequence model
Member: Bifunctional protein FolD, gene folD (SAR11_0307), UniProt Q4FNW1, EC 1.5.1.5, 3.5.4.9
  (6R)-5,10-methylene-5,6,7,8-tetrahydrofolate + NADP(+) = (6R)-5,10-methenyltetrahydrofolate + NADPH [RHEA:22812]
  (6R)-5,10-methenyltetrahydrofolate + H2O = (6R)-10-formyltetrahydrofolate + H(+) [RHEA:23700]
  Evidence for the pathway: by sequence model
Member: Serine hydroxymethyltransferase, gene glyA (SAR11_1048), UniProt Q4FLT4, EC 2.1.2.1
  (6R)-5,10-methylene-5,6,7,8-tetrahydrofolate + glycine + H2O = (6S)-5,6,7,8-tetrahydrofolate + L-serine [RHEA:15481]
  Cofactors: pyridoxal 5'-phosphate
  Location: Cytoplasm
  Evidence for the pathway: by sequence model
